Relations of Homo sapiens BNIP3 in Comparative Toxicogenomics Database, through Pathway Commons
Gene-to-gene relations here were derived automatically, often by joining two papers through a shared chemical. They need not mean that one gene acts on the other.

BNIP3 changes the state of PARP1 [PMID 25981168].
BNIP3 controls expression of PINK1 [PMID 37028639]; TLR9 [PMID 37028639].
BNIP3 has its expression controlled by BMAL1 [PMID 29061316, 30316844]; CARM1 [PMID 23699174]; CDKN1A [PMID 18483502]; FOXO3 [PMID 33127495]; HIF1A [PMID 12879018, 19410601, 25100165, 25981168, 28552779]; NOG [PMID 27188386]; PINK1 [PMID 37028639]; PRMT1 [PMID 23699174]; TNF; TP53 [PMID 15016801].
BNIP3 has its state changed by AQP7 [PMID 11972053, 32406909]; AQP9 [PMID 11972053, 19341753, 32406909]; AS3MT [PMID 28537708, 32406909]; CTSL [PMID 23968587, 32406909]; GSTO1 [PMID 16930657, 32406909]; PNP [PMID 12928150, 19248796, 32406909]; SLCO1B1 [PMID 16479312, 32406909]; TNF.
BNIP3 is affected by (+)-epicatechin-3-O-gallate [PMID 29061316]; (-)-demecolcine [PMID 23649840]; (-)-epigallocatechin 3-gallate [PMID 29061316]; 3-methyladenine [PMID 26853465]; 4-hydroxynon-2-enal [PMID 12419474]; 4-phenylbutyric acid [PMID 33127495]; 5-aza-2'-deoxycytidine [PMID 15942716, 16367923, 17195906, 19732952, 23300844]; 5-azacytidine [PMID 25446377]; 5-fluorouracil; Arsenic Trioxide [PMID 15592527, 17530438, 25446377]; CGP 52608 [PMID 28238834]; FR900359 [PMID 37730182]; Glucose [PMID 33962019]; Glyphosate [PMID 31295307]; Lactic Acid [PMID 30851411]; N-benzyloxycarbonyl-L-leucyl-L-leucyl-L-leucinal [PMID 25446377]; N-methyl-4-phenylpyridinium [PMID 18266926]; N-oxalylglycine [PMID 35504338]; S-(1,2-dichlorovinyl)-L-cysteine [PMID 33725128]; Tungsten carbide [PMID 18078969, 20105288]; U0126 [PMID 24824807]; Vincristine [PMID 23649840, 25446377]; acrylamide [PMID 32763439]; all-trans-retinoic acid [PMID 33167477]; alpha phellandrene [PMID 25075043].
BNIP3 is affected by anthra[1,9-cd]pyrazol-6(2H)-one [PMID 24824807]; aristolochic acid A [PMID 33212167]; arsenite(3-) [PMID 32406909]; atrazine [PMID 22378314]; bafilomycin A1 [PMID 25981168, 26853465]; benzo[a]pyrene [PMID 21569818, 27901495, 30453624]; benzo[a]pyrene diol epoxide I [PMID 20382639]; berberine [PMID 36070022]; bicalutamide [PMID 15790403]; bis(2-chloroethyl) sulfide [PMID 26082309]; bisphenol A [PMID 23557687, 29275510, 30352284, 30816183, 30903817, 32145629 and 2 more]; bortezomib [PMID 20110775]; butan-1-ol [PMID 29432896]; cadmium atom [PMID 24824807]; cadmium dichloride [PMID 12760830, 25596134, 26472689, 33127495]; caffeine [PMID 35688186]; calcidiol [PMID 34255241]; capivasertib [PMID 26853465]; capsaicin [PMID 19502594, 36044967]; carbamazepine [PMID 25979313]; chloroacetaldehyde [PMID 25596134]; chloropicrin [PMID 26352163]; chloroquine [PMID 26853465]; cisplatin [PMID 23300844, 29690507, 30871063, 36070022]; clodronic acid [PMID 25596134].
BNIP3 is affected by cobalt atom [PMID 18078969, 20105288, 24824807]; cobalt dichloride [PMID 15375294, 17169330, 19320972, 19376846, 20105288, 22269387 and 2 more]; concanamycin A [PMID 25981168]; copper(II) sulfate [PMID 19549813]; coumarin [PMID 35688186]; cyclosporin A [PMID 21632981, 25562108, 25596134]; cyfluthrin [PMID 31330490]; cypermethrin [PMID 32028016]; desferrioxamine B [PMID 33962019]; dexamethasone [PMID 25047013]; diazinon [PMID 22964155]; dioxygen [PMID 17914565, 20042640, 20880076, 23624791, 24236059, 25596134 and 6 more]; dorsomorphin [PMID 27188386]; doxorubicin [PMID 19001878, 22908232, 25896364, 29803840]; erlotinib hydrochloride [PMID 25981168]; ethanol [PMID 28986285, 29361514, 29432896]; ethyl methanesulfonate [PMID 23649840]; folic acid [PMID 17320366]; formaldehyde [PMID 23649840, 35504338]; gallic acid [PMID 29061316]; gallocatechin [PMID 29061316]; gefitinib [PMID 25981168]; geraniol [PMID 21371438]; hydrogen peroxide [PMID 12419474, 20044591, 29061316, 30316844]; hydroquinone [PMID 15452088].
BNIP3 is affected by ifosfamide [PMID 25596134]; isobutanol [PMID 29432896]; lapatinib [PMID 25981168]; maneb [PMID 18266926]; melatonin [PMID 31330490, 33962019, 37028639]; methotrexate [PMID 18483502]; methyl methanesulfonate [PMID 23649840]; methylarsonous acid [PMID 22108045]; methylmercury chloride [PMID 23179753, 27188386]; monensin A [PMID 30718715]; motexafin gadolinium [PMID 16357179]; nickel dichloride [PMID 12426141, 12729255, 12839937, 17312168, 28552779]; nickel sulfate [PMID 17382205]; nitrogen dioxide [PMID 27206323]; oxaliplatin [PMID 17762391]; ozone [PMID 35430440]; paeoniflorin [PMID 22269387]; paracetamol [PMID 17093179, 25596134, 25704631]; paraquat [PMID 18056701, 18266926, 18836921, 23315990, 37028639]; perfluorooctanoic acid [PMID 36326898]; peroxynitrous acid [PMID 16002567]; polyphenol [PMID 30316844]; pyrethrins [PMID 35321623]; quercetin [PMID 19729006, 21632981]; quinolone [PMID 26082309].
BNIP3 is affected by salubrinal [PMID 33127495]; simvastatin [PMID 17428261]; sodium arsenite [PMID 12760830, 20886546, 23699174, 28229933]; sunitinib [PMID 31533062]; temozolomide [PMID 31758290]; teriflunomide [PMID 29427785]; tert-butyl hydroperoxide [PMID 12419474]; testosterone [PMID 33359661]; tetraethylenepentamine [PMID 25100165]; thapsigargin [PMID 22378314]; thimerosal [PMID 27188386]; trichostatin A [PMID 24935251]; tunicamycin [PMID 22378314]; valproic acid [PMID 17292431, 17963808, 19949822, 23179753, 24383497, 24935251 and 6 more]; vorinostat [PMID 27188386]; zinc acetate [PMID 16357179]; zinc oxide [PMID 19755143]; zoledronic acid [PMID 19036117, 25596134].
BNIP3 is in a complex with G3BP1; MAP1LC3B; RORA.